Target family: Myosin Light Chain Kinase (MLCK) family
Class: enzyme

Members:
1. myosin light chain kinase: MYLK (myosin light chain kinase)
2. myosin light chain kinase 2: MYLK2 (myosin light chain kinase 2)
3. myosin light chain kinase 3: MYLK3 (myosin light chain kinase 3)
4. myosin light chain kinase family member 4: MYLK4 (myosin light chain kinase family member 4)
5. titin: TTN (titin)